MNXR174415: tripeptidyl peptidase

Reaction: Peptides + TRIPEPTIDES = POLYPEPTIDE + H2O
Not balanced or not checked.
Compounds:
- Peptides (MNXM588971; seedM:cpd27839), *, charge 0, SMILES [*]
- TRIPEPTIDES (MNXM733320; seedM:cpd28237), C6H8N3O4*3, charge 0, SMILES [*][C@H]([NH3+])C(=O)N[C@@H]([*])C(=O)N[C@@H]([*])C(=O)[O-]
- POLYPEPTIDE (MNXM733331; seedM:cpd27803)
- H2O (WATER; mnx:WATER), H2O, charge 0, SMILES [H]O[H]
EC numbers: 3.4.14.10 (tripeptidyl-peptidase II)

The same reaction in each source database:
- ModelSEED rxn18051 (tripeptidyl peptidase; 3.4.14.10-RXN.c; TPP; tripeptidyl aminopeptidase; tripeptidyl aminopeptidase II; tripeptidyl peptidase II; tripeptidyl-peptidase II): H2O + POLYPEPTIDE = Peptides + TRIPEPTIDES
